MNXR172033: pyrethroid hydrolase

Reaction: cyanide + 3-phenoxybenzaldehyde + H(+) + 2-(4-chlorophenyl)-3-methylbutyric acid = fenvalerate + H2O
Mass and charge balanced.
Compounds:
- cyanide (MNXM1107738; chebi:17514), CN, charge -1, SMILES [C-]#N
- 3-phenoxybenzaldehyde (MNXM164269; envipathM:d817c31c-d879-44c8-913d-2963d42f8203/compound/d94ed552-9090-4e9b-ae65-96a9f3b542a8), C13H10O2, charge 0, SMILES O=CC1=CC=CC(OC2=CC=CC=C2)=C1
- H(+) (MNXM1; mnx:PROTON), H, charge 1, SMILES [H+]
- 2-(4-chlorophenyl)-3-methylbutyric acid (MNXM34673; chebi:39345), C11H13ClO2, charge 0, SMILES CC(C)C(C(=O)O)C1=CC=C(Cl)C=C1
- fenvalerate (MNXM53263; chebi:5014), C25H22ClNO3, charge 0, SMILES CC(C)C(C(=O)OC(C#N)C1=CC(OC2=CC=CC=C2)=CC=C1)C1=CC=C(Cl)C=C1
- H2O (WATER; mnx:WATER), H2O, charge 0, SMILES [H]O[H]
EC numbers: 3.1.1.88 (pyrethroid hydrolase)

The same reaction in each source database:
- SABIO-RK 14126: H2O + Fenvalerate = Cyanide + 3-Phenoxybenzaldehyde + 2-(4-Chlorophenyl)-3-methylbutanoate
